dihydroorotate (cpd16167) in ModelSEED biochemistry

Formed in:
- N-Carbamoyl-L-aspartate <=> H2O + dihydroorotate (rxn11157)
Consumed in:
- NAD + dihydroorotate <=> NADH + Orotate (rxn11091)